Regulon: BglR regulon
Species: Listeria seeligeri serovar 1/2b str. SLCC3954
Database: RegPrecise 3
Biological process: Beta-glucosides utilization
Effector: Beta-glucoside
Regulator family: LacI
Regulator locus tag: lse_1698
Regulog: BglR - Listeriaceae
Regulator type: Transcription factor
Regulation mode: repressor
Size: 6 genes in 2 operons
Method: comparative genomics reconstruction; positions are relative to the first gene's start codon

Regulated operons:
Operon bglX-cbpA-bglR
  Site: CTATAGAAACGTTTCGACAA at -289 (score 6.5)
  bglX (lse_1700): Beta-glucosidase (EC 3.2.1.21)
  cbpA (lse_1699): Cellobiose phosphorylase (EC 2.4.1.-)
  bglR (lse_1698): Transcriptional regulator for beta-glucoside utilization, LacI family
Operon bglA-bglB-bglC
  Site: TTGTCGAAACGTTTCTATAG at -160 (score 6.5)
  bglA (lse_1701): Predicted beta-glucoside ABC transport system, sugar-binding protein
  bglB (lse_1702): Predicted beta-glucoside ABC transport system, permease protein 1
  bglC (lse_1703): Predicted beta-glucoside ABC transport system, permease protein 2
